L-fucose metabolism in Escherichia coli (strain ATCC 8739 / DSM 1576 / NBRC 3972 / NCIMB 8545 / WDCM 00012 / Crooks)

Class: Carbohydrate metabolism

Member: L-fucose mutarotase, gene fucU (EcolC_0908), UniProt B1IU37, EC 5.1.3.29
  alpha-L-fucose = beta-L-fucose [RHEA:25580]
  Location: Cytoplasm
  Function: Involved in the anomeric conversion of L-fucose.
  Evidence for the pathway: by sequence model
